MNXR199004: reaction in the MetaNetX namespace

Reaction: UDP + beta-GlcNAc-P-undecaprenol = di-trans,poly-cis-Undecaprenyl phosphate + UDP-N-acetyl-D-glucosamine
Not balanced or not checked.
Compounds:
- UDP (MNXM1102130; keggG:G10619)
- beta-GlcNAc-P-undecaprenol (MNXM1566014; keggG:G13163)
- di-trans,poly-cis-Undecaprenyl phosphate (MNXM1372531; keggC:C17556), C55H91O4P, charge 0, SMILES CC(C)=CCC/C(C)=C/CC/C(C)=C/CC/C(C)=C\CC/C(C)=C\CC/C(C)=C\CC/C(C)=C\CC/C(C)=C\CC/C(C)=C\CC/C(C)=C\CC/C(C)=C\COP(=O)(O)O
- UDP-N-acetyl-D-glucosamine (MNXM736712; keggG:G10610)

The same reaction in each source database:
- KEGG R12808: UDP-N-acetyl-D-glucosamine + di-trans,poly-cis-Undecaprenyl phosphate <=> UDP + beta-GlcNAc-P-undecaprenol
